glutamate---cysteine ligase / carboxylate-amine ligase
KEGG ortholog K06048
Symbol: gshA, ybdK
EC: 6.3.2.2, 6.3.-.-

[Reactions catalysed]
* ATP + L-Glutamate + L-Cysteine <=> ADP + Orthophosphate + gamma-L-Glutamyl-L-cysteine (R00894)

[Pathways]
* Glutathione metabolism (map00480)
* Metabolic pathways (map01100)

[Functional classification]
* Enzymes > 6. Ligases > 6.3  Forming carbon-nitrogen bonds > 6.3.2  Acid-D-amino-acid ligases (peptide synthases) > 6.3.2.2  glutamate---cysteine ligase

[Genes in model organisms]
* Escherichia coli K-12 MG1655: ybdK
* Mycobacterium tuberculosis H37Rv: Rv0433
* Pseudomonas aeruginosa PAO1: PA2181

[Cross-references]
* COG: COG2170
* GO: 0004357

[References]
* Malki L et al. Identification and characterization of gshA, a gene encoding the glutamate-cysteine ligase in the halophilic archaeon Haloferax volcanii. J Bacteriol 191:5196-204 (2009) doi:10.1128/JB.00297-09
* Lehmann C et al. YbdK is a carboxylate-amine ligase with a gamma-glutamyl:Cysteine ligase activity: crystal structure and enzymatic assays. Proteins 56:376-83 (2004) doi:10.1002/prot.20103
